Lignin Biosynthesis (MetaCyc pathway class)

ModelSEED biochemistry holds 33 reactions in this class.

Broader classes: Phenylpropanoid Derivative Biosynthesis; Secondary Metabolite Biosynthesis

Pathways whose reactions all fall in this class (6):
- chlorogenic acid biosynthesis I (10 reactions)
- chlorogenic acid biosynthesis II (7 reactions)
- coniferin metabolism (4 reactions)
- dihydroconiferyl alcohol biosynthesis (2 reactions)
- monolignol glucosides biosynthesis (8 reactions)
- phenylpropanoid biosynthesis (19 reactions)